Organism: Escherichia coli O6:K15:H31 (strain 536 / UPEC)

Member: Ethanolamine ammonia-lyase small subunit, gene eutC (ECP_2461), UniProt Q0TF29, EC 4.3.1.7
  ethanolamine = acetaldehyde + NH4(+) [RHEA:15313]
  Cofactors: adenosylcob(III)alamin
  Location: Bacterial microcompartment
  Function: Catalyzes the deamination of various vicinal amino-alcohols to oxo compounds. Allows this organism to utilize ethanolamine as the sole source of nitrogen and carbon in the presence of external vitamin B12.
  Evidence for the pathway: by sequence model

Pathway: ethanolamine degradation (amine and polyamine degradation) in Escherichia coli O6:K15:H31 (strain 536 / UPEC).
